VARS: innate immunity interactions
Curated in InnateDB. Organism: Homo sapiens.

- Complex of 10 interactors (physical association). anti tag coimmunoprecipitation, epithelial cell, cervical cancer cell line, PMID 18671972
- EED interacts with VARS (physical association). anti bait coimmunoprecipitation, epithelial cell, prostate gland, PMID 24457600; affinity chromatography technology, PMID 24457600